Organism: Homo sapiens
Source: Ramilowski location, location

Members (136):
ANKS1B, ARC, ARHGAP32, CABP1, CACNG5, CACNG8, CAMK2N1, CDK5, CHRM1, CHRM2, CHRM3, CHRM4, CHRM5, CHRNA1, CHRNA10, CHRNA2, CHRNA3, CHRNA4, CHRNA5, CHRNA6, CHRNA7, CHRNA9, CHRNB1, CHRNB2, CHRNB3, CHRNB4, CHRND, CHRNE, CHRNG, CLSTN1, CNIH2, CNIH3, CPEB1, DISC1, DLG1, DLG2, DLG4, DLGAP1, DLGAP2, DLGAP3, DNAJA3, DNM2, DTNBP1, EPHA4, GABBR1, GABBR2, GABRA1, GABRA2, GABRA3, GABRA4
GABRA5, GABRA6, GABRB1, GABRB2, GABRB3, GABRD, GABRE, GABRG1, GABRG2, GABRG3, GABRP, GABRQ, GABRR1, GABRR2, GABRR3, GLRA1, GLRA2, GLRA3, GLRB, GOPC, GPHN, GRIA1, GRIA2, GRIA3, GRIA4, GRID1, GRID2, GRIK1, GRIK2, GRIK3, GRIK4, GRIK5, GRIN1, GRIN2A, GRIN2B, GRIN2C, GRIN2D, GRIN3A, HOMER1, HOMER2, HOMER3, HTR3A, KLHL17, LIN7A, LIN7B, LIN7C, LRFN1, LRRC4C, LRRC7, LRRTM1
LRRTM2, LRRTM3, LRRTM4, LZTS1, MINK1, MPDZ, MUSK, NCS1, NETO1, NLGN1, NLGN4X, NLGN4Y, NSMF, PCDH8, PDLIM5, PJA2, PSD3, RAPSN, RGS14, RUSC1, SEMA4C, SHANK1, SHANK2, SHANK3, SHC4, SIPA1L1, SRCIN1, SRGAP2, SSPN, SYNDIG1, SYNPO, TANC1, TENM2, TRPV1, UTRN, ZC4H2

Category: postsynaptic cell membrane